Pathway figure: Reprogramming of amino acid metabolism in OS and its TIME
Paper: Metabolic–immune crosstalk in osteosarcoma: mechanisms and therapeutic opportunities. Xihan Wan, et al. Front Immunol. 2026 May 29;17(NA). PMC13260000, F3
Text mining of the figure suggests these Homo sapiens genes: CD86, ARG1, CD163, SLC38A5, CD47, PHGDH, MTOR, PSPH

Caption: Reprogramming of amino acid metabolism in OS and its TIME. Increased expression of amino acid transporters SLC38A5 and SLC7A1 on the OS cell membrane enhances the uptake of glutamine and arginine, thereby supporting OS growth via activation of the PI3K/AKT/mTOR and SSP pathways, while concurrently depleting glutamine and arginine in the TIME and impairing immune cell function. Under chemotherapeutic conditions, increased expression of LAT2 and enhanced glutamine uptake activate the mTORC1/c-Myc pathway, ultimately upregulating CD47 expression on the cell membrane and suppressing immune cell function. Arginine metabolism in OS favors M2 polarization; accumulation of polyamines suppresses NK cell cytotoxicity. IDO-mediated kynurenine production depletes tryptophan, impairing CD8+ T cell effector function
